Equation: (+)-copalyl diphosphate = abieta-7,13-diene + diphosphate
Left side:
- (+)-copalyl diphosphate [5α,9α,10β-labda-8(20),13-dien-15-yl diphosphate(3−)]: CHEBI:58635; formula C20H33O7P2, charge -3; SMILES C=C1CC[C@H]2C(C)(C)CCC[C@]2(C)[C@H]1CC/C(C)=C/COP(=O)([O-])OP(=O)([O-])[O-]
Right side:
- abieta-7,13-diene: CHEBI:30232; formula C20H32, charge 0; SMILES CC(C)C1=CC2=CC[C@H]3C(C)(C)CCC[C@]3(C)[C@H]2CC1
- diphosphate [diphosphate(3−)]: CHEBI:33019; formula HO7P2, charge -3; SMILES O=P([O-])([O-])OP(=O)([O-])O
Reaction SMILES (left to right): [H][C@@]12CCC(=C)[C@H](CC/C(C)=C/COP(=O)([O-])OP(=O)([O-])[O-])[C@@]1(C)CCCC2(C)C>>[H][C@]12CCC(C(C)C)=C/C1=C/C[C@@]1([H])C(C)(C)CCC[C@]21C.O=P([O-])([O-])OP(=O)([O-])O
Status: approved, chemically balanced.

Enzymes curated in Swiss-Prot (6 proteins, 5 organisms):
- Abies balsamea (Balsam fir) (Pinus balsamea): LAS (H8ZM70; experimental; PMID:22337889)
- Abies grandis (Grand fir) (Pinus grandis): AS (Q38710; experimental; PMID:10814381, PMID:11112547)
- Picea sitchensis (Sitka spruce) (Pinus sitchensis): TPS-LAS (F2XFB2; experimental; PMID:21385377)
- Pinus banksiana (Jack pine) (Pinus divaricata): TPS-LAS1 (M4HXU6; experimental; PMID:23370714)
- Pinus contorta (Shore pine) (Lodgepole pine): TPS-LAS1 (M4HY05; experimental; PMID:23370714); TPS-LAS2 (M4HYC6; experimental; PMID:23370714)

Literature: PMID:22337889, PMID:23370714, PMID:21518766, PMID:11112547, PMID:11552804, PMID:18052062, PMID:11827528, PMID:11805316, PMID:12059223

Enzyme classification: EC 4.2.3.18, abieta-7,13-diene synthase
Gene Ontology function: GO:0050554 abietadiene synthase activity
Cross-references: MetaCyc 4.2.3.18-RXN; KEGG R06301
Rhea entry RHEA:13873.
